Reaction: NDP-1-epi-valienol + 2-Amino-1,5-anhydro-2-deoxyglucitol <=> Salbostatin 6'-phosphate + NDP
KEGG reaction R11250

[Equation]
NDP-1-epi-valienol + 2-Amino-1,5-anhydro-2-deoxyglucitol <=> Salbostatin 6'-phosphate + NDP

[Compounds]
- NDP (C00454, C5H11O10P2R)
- NDP-1-epi-valienol (C21210, C12H21O14P2R)
- Salbostatin 6'-phosphate (C21211, C13H24NO11P)
- 2-Amino-1,5-anhydro-2-deoxyglucitol (C21416, C6H14NO7P)

[Substrate-product pairs]
- NDP-1-epi-valienol / Salbostatin 6'-phosphate (RC03401)

[Pathways]
- Acarbose and validamycin biosynthesis (map00525)
- Biosynthesis of secondary metabolites (map01110)

[Enzymes]
- validamine 7-phosphate valienyltransferase (EC 2.5.1.135)

[Orthologs]
- validamine 7-phosphate valienyltransferase (valL, salC, K20436)

[References]
- Choi WS et al. Genetic organization of the putative salbostatin biosynthetic gene cluster including the 2-epi-5-epi-valiolone synthase gene in Streptomyces albus ATCC 21838. Appl Microbiol Biotechnol 80:637-45 (2008) PMID:18648803
